BMP2 signaling pathway(through TAK1) ( BMP2 signaling(through TAK1) )

Organism: Homo sapiens
Source: INOH (Pathway Commons 12) MI0020968

PMID: 14687659, 12700180

Sub-pathways:
- p38 cascade ( BMP2 signaling(through TAK1) )

Steps, following the curated links (steps without a link are placed after those that make their inputs):

1. Binding
Equation: BMP2 [extracellular] + BMPR1 [plasma membrane (integral to plasma membrane)] → BMP2:BMPR1 [plasma membrane]
Where:
  BMP2 (as a complex) = complex of BMP2, BMP2
  BMP2: any of BMP2
  BMPR1 (as a complex) = complex of BMPR1, BMPR1
  BMPR1: any of BMPR1B, BMPR1A
  BMP2:BMPR1 = complex of BMP2, BMPR1
PMID: 14687659
Followed by: step 2

2. Binding
Equation: BMPR2 [plasma membrane (integral to plasma membrane)] + BMP2:BMPR1 [plasma membrane] → BMP2:BMPR1:BMPR2 [plasma membrane]
Where:
  BMPR2 (as a complex) = complex of BMPR2, BMPR2
  BMPR2: any of BMPR2
  BMP2:BMPR1:BMPR2 = complex of BMP2, BMP receptor complex {form 2}
  BMP receptor complex {form 2} = complex of BMPR2, BMPR1
PMID: 14687659
Followed by: step 3

3. Phosphorylation
Equation: BMPR1 → BMPR1_p
Takes place in: plasma membrane (integral to plasma membrane)
Enzyme or catalyst: BMPR2
Where:
  BMPR1_p = complex of BMPR1_p {phosphorylated}, BMPR1_p {phosphorylated}
PMID: 14687659
Followed by: step 4

4. Binding
Equation: XIAP [cytosol] + BMP receptor complex {form 1} [plasma membrane (integral to plasma membrane)] → BMPR:XIAP [plasma membrane]
Where:
  XIAP: any of XIAP
  BMP receptor complex {form 1} = complex of BMPR1_p, BMPR2
  BMPR:XIAP = complex of BMP receptor complex {form 1}, XIAP
PMID: 14687659, 11784015
Followed by: step 5

5. Binding
Equation: TAB1 [cytosol] + XIAP [plasma membrane (extrinsic to internal side of plasma membrane)] → BMPR:XIAP:TAB1 [plasma membrane]
Where:
  TAB1: any of TAB1
  BMPR:XIAP:TAB1 = complex of TAB1, BMP receptor complex {form 1}, XIAP
PMID: 14687659, 9878061
Followed by: step 6

6. Binding
Equation: TAB1 [plasma membrane (extrinsic to internal side of plasma membrane)] + TAK1 [cytosol] → BMPR:XIAP:TAB1:TAK1 {form 2} [plasma membrane]
Where:
  TAK1: family of Homo sapiens MAP3K7; Caenorhabditis elegans mom-4
  BMPR:XIAP:TAB1:TAK1 {form 2} = complex of BMP receptor complex {form 1}, TAB1, TAK1, XIAP
PMID: 14687659, 9878061, 11784015
Followed by: step 7

7. Activation
Equation: TAK1 → TAK1_act
Takes place in: plasma membrane (extrinsic to internal side of plasma membrane)
Regulated by: TAB1
Where:
  TAK1_act: family of Homo sapiens MAP3K7; Caenorhabditis elegans mom-4
PMID: 9878061, 14687659

8. Binding
Equation: TAK1 + Smad6 → Smad6:TAK1
Takes place in: cytosol
Where:
  Smad6: any of SMAD6
  Smad6:TAK1 = complex of TAK1, Smad6
PMID: 14687659

Participating genes (sub-pathways included) (15): ATF2, BMP2, BMPR1A, BMPR1B, BMPR2, MAP2K3, MAP2K6, MAP3K7, MAPK11, MAPK12, MAPK13, MAPK14, SMAD6, TAB1, XIAP
Caenorhabditis elegans genes: mom-4